Category: Long non-coding RNAs with non-systematic symbols
Organism: Homo sapiens
Source: HGNC, mainclass

Members (47):
- APRG1, ARIH2OS, ATP11AUN, ATXN8OS, BLACE, BPESC1, CASC2, CCDC140, CECR9, CLLU1, COLCA1, CT62, DANCR, DELEC1, DIRC1, DLEU1, DSCR10, DSCR4, DSCR8, DSCR9, ESRG, GTSCR1, HCG22, HCP5, INE1, KAAG1, KCNQ1DN, KIAA0087, LINC-PINT, LMO7DN, MDS2, PCOTH, PLAC4, PRNT, PRORY, PRR34, RBAKDN, RFPL3S, SMCR5, SPATA8, ST20, TLX1NB, TMEM105, TTTY10, TTTY12, TTTY13, TYMSOS